Regulated entity: BRD4
Type: protein
Organism: Homo sapiens
Identifier: O60885
Protein name: Bromodomain-containing protein 4

Curated causal relations that act on it:
ASXL3 (Putative Polycomb group protein ASXL3) up-regulates the activity of BRD4 by binding.
  Evidence (PMID 32669118; Homo sapiens, small cell lung cancer cell): We report a critical link between BAP1 complex and BRD4, which is bridged by the physical interaction between ASXL3 and BRD4 in an SCLC subtype (SCLC-A), which expresses a high level of ASCL1. We further showed that ASXL3 functions as an adaptor protein, which directly interacts with BRD4's extra-terminal (ET) domain via a novel BRD4 binding motif (BBM), and maintains chromatin occupancy of BRD4 to active enhancers.

ATAD5 (ATPase family AAA domain-containing protein 5) up-regulates BRD4 by binding.
  Evidence (PMID 31875566; Homo sapiens, HEK-293 cell): ATAD5 Interacts with BRD4 through a Conserved BET Protein-Binding Domain. BRD4-ATAD5 binds to acetyl-histones in nascent chromatin. BRD4 release from chromatin correlates with PCNA unloading. Disruption of the interaction between BRD4 and acetyl-histones or between BRD4 and ATAD5 reduces the PCNA amount on chromatin.

JAK2 (Tyrosine-protein kinase JAK2) stabilizes BRD4 by phosphorylation at Tyr98 (KLNLPDYyKIIKTPM), Tyr97 (VKLNLPDyYKIIKTP).
  Evidence (PMID 34290255; Homo sapiens, HEK-293T cell): JAK2 induces tyrosine phosphorylation of BRD4 at Y97/Y98, resulting in BRD4 stabilization.

H4C1 (Histone H4) up-regulates the activity of BRD4 by relocalization; regulator modified by acetylation:Lys21;Lys17.
  Evidence (PMID 27991587; Homo sapiens): BRD4 interacts with acetylated nucleosomes via both its BD1 and BD2 domains. Our results indicate that BRD4-BD1 binds to nucleosomes through the acetylated histone H4 tail and does not additionally interact with DNA.

YAP/TAZ (protein family) up-regulates the activity of BRD4 by relocalization.
  Evidence (PMID 30224758): BRD4 is recruited to chromatin by YAP/TAZ

MAPK3 (Mitogen-activated protein kinase 3) down-regulates the activity of BRD4.
  Evidence (PMID 32482868; Homo sapiens): The MYC stabilizing kinase, ERK1, regulates MYC levels directly and indirectly by inhibiting BRD4 kinase activity.

MYC (Myc proto-oncogene protein) down-regulates the activity of BRD4.
  Evidence (PMID 32482868; Homo sapiens): Conversely, MYC inhibits BRD4's HAT activity, suggesting that MYC regulates its own transcription by limiting BRD4-mediated chromatin remodeling of its locus.

2-[(4S)-6-(4-chlorophenyl)-8-methoxy-1-methyl-4H-[1,2,4]triazolo[4,3-a][1,4]benzodiazepin-4-yl]-N-ethylacetamide (chemical) down-regulates the activity of BRD4 by chemical inhibition.
  Evidence (PMID 24015967; in vitro): This paper describes the discovery and structure-activity relationships (SAR) of potent benzodiazepine inhibitors that disrupt the function of the BET family of bromodomains (BRD2, BRD3, and BRD4). This work has yielded a potent, selective compound I-BET762 that is now under evaluation

2-[(9S)-7-(4-Chlorophenyl)-4,5,13-trimethyl-3-thia-1,8,11,12-tetrazatricyclo[8.3.0.02,6]trideca-2(6),4,7,10,12-pentaen-9-yl]-N-[8-[[2-[2-(2,6-dioxopiperidin-3-yl)-1,3-dioxoisoindol-4-yl]oxyacetyl]amino]octyl]acetamide (chemical) down-regulates the quantity of BRD4 by chemical inhibition.
  Evidence (PMID 29764999; Homo sapiens): DBET6 induces efficient degradation of BET proteins and inhibits the proliferation of GBM cells

CID 122201421 (chemical) down-regulates the activity of BRD4 by chemical inhibition.
  Evidence (PMID 26035625; Homo sapiens): Compound MZ1 potently and rapidly induces reversible, long-lasting, and unexpectedly selective removal of BRD4; These data confirmed that BRD4 is removed from the cell nuclei in a time dependent manner due to the presence of MZ1

CID 132010322 (chemical) down-regulates the activity of BRD4 by chemical inhibition.
  Evidence (PMID 31969702; Homo sapiens): ABBV-744 potently inhibited the BD2 domain of BET family proteins with more than 290× selectivity relative to the BD1 domains of BRD2, BRD3 and BRD4

CPI-0610 carboxylic acid (chemical) down-regulates the activity of BRD4 by chemical inhibition.
  Evidence (PMID 26815195; Homo sapiens, MV4-11 cell): Here we describe the identification and characterization of a potent and selective benzoisoxazoloazepine BET bromodomain inhibitor that attenuates BET-dependent gene expression in vivo, demonstrates antitumor efficacy in an MV-4-11 mouse xenograft model, and is currently undergoing human clinical trials for hematological malignancies (CPI-0610).

JQ1 (chemical) down-regulates the activity of BRD4 by chemical inhibition.
  Evidence (PMID 20871596; in vitro): Enantiomerically pure (+)-JQ1 bound with a Kd of about 50 nM and 90 nM to the first and second bromodomains of BRD4, respectively (Fig. 1c, Supplementary Table 3). Comparable binding to both domains of BRD3 was observed, whereas the first bromodomains of BRDT and BRD2 revealed about 3-fold weaker binding. Here, we present a first, thoroughly characterized inhibitor of the BET-family of bromodomains.

Tert-butyl 2-[(9S)-7-(4-chlorophenyl)-4,5,13-trimethyl-3-thia-1,8,11,12-tetrazatricyclo[8.3.0.02,6]trideca-2(6),4,7,10,12-pentaen-9-yl]acetate (chemical) down-regulates the activity of BRD4 by chemical inhibition.
  Evidence (PMID 20871596; Homo sapiens): JQ1 displaces BRD4 from nuclear chromatin in cells